(22alpha)-hydroxy-cholestanol (cpd24746) in ModelSEED biochemistry

formula C27H48O2, charge 0, mass 404.0; SMILES CC(C)CC[C@H](O)[C@@H](C)[C@H]1CC[C@H]2[C@@H]3CC[C@H]4C[C@H](O)CC[C@]4(C)[C@H]3CC[C@]12C; InChIKey IPYACDRNRIVGLI-DNFOGROMSA-N

Synonyms: 22-OH-CHN; 22-OH-cholestanol

MetaCyc CPD-7192

Formed in:
- NADPH + O2 + H+ + cholestanol => H2O + NADP + (22alpha)-hydroxy-cholestanol (rxn24495, EC 1.14.13.-)
- NADPH + O2 + cholestanol => NADP + (22alpha)-hydroxy-cholestanol (rxn30934)
- O2 + Reduced flavin + cholestanol <=> H2O + H+ + Flavin + (22alpha)-hydroxy-cholestanol (rxn43760)